iAM_Pb448: Selenoamino acid metabolism
Organism: Plasmodium berghei
3 reactions and 1 gene.
The model file names no subsystems; reactions are grouped by the subsystem or pathway that their identifiers have in BiGG, VMH, KEGG or MetaCyc, so a group may be only a fragment of its pathway.

reaction | equation | compartment | EC | gene rule | PMID
SELCYSLY2: Selenocysteine lyase | Pyridoxine 5'-phosphate + Selenocysteine → L-Alanine + H+ + Pyridoxal 5'-phosphate + Selenide | cytosol | - | - | -
SELNPS: Selenophosphate synthase | ATP + H2O + Selenide → AMP + Phosphate + Selenophosphate | cytosol | 2.7.9.3 | PBANKA_081160 | -
SELCYSLY3: Selenocysteine lyase (nadph) | NADPH + Selenocysteine → L-Alanine + NADP+ + Selenide | cytosol | - | - | -